Organism: Homo sapiens

## Subunits
Nuclear cap-binding protein subunit 1 (NCBP1, UniProt Q09161). Component of the cap-binding complex (CBC), which binds cotranscriptionally to the 5'-cap of pre-mRNAs and is involved in various processes such as pre-mRNA splicing, translation regulation, nonsense-mediated mRNA decay, RNA-mediated gene silencing (RNAi) by microRNAs (miRNAs) and mRNA export. The CBC complex is involved in mRNA export from the nucleus via its interaction with ALYREF/THOC4/ALY, leading to the recruitment of the mRNA export machinery to the 5'-end of mRNA and to mRNA export in a 5' to 3' direction through the nuclear pore. The CBC complex is also involved in mediating U snRNA and intronless mRNAs export from the nucleus. The CBC complex is essential for a pioneer round of mRNA translation, before steady state translation when the CBC complex is replaced by cytoplasmic cap-binding protein eIF4E. The pioneer round of mRNA translation mediated by the CBC complex plays a central role in nonsense-mediated mRNA decay (NMD), NMD only taking place in mRNAs bound to the CBC complex, but not on eIF4E-bound mRNAs. The CBC complex enhances NMD in mRNAs containing at least one exon-junction complex (EJC) via its interaction with UPF1, promoting the interaction between UPF1 and UPF2. The CBC complex is also involved in 'failsafe' NMD, which is independent of the EJC complex, while it does not participate in Staufen-mediated mRNA decay (SMD). During cell proliferation, the CBC complex is also involved in microRNAs (miRNAs) biogenesis via its interaction with SRRT/ARS2 and is required for miRNA-mediated RNA interference. The CBC complex also acts as a negative regulator of PARN, thereby acting as an inhibitor of mRNA deadenylation. In the CBC complex, NCBP1/CBP80 does not bind directly capped RNAs (m7GpppG-capped RNA) but is required to stabilize the movement of the N-terminal loop of NCBP2/CBP20 and lock the CBC into a high affinity cap-binding state with the cap structure.
Nuclear cap-binding protein subunit 2 (NCBP2, UniProt P52298). Component of the cap-binding complex (CBC), which binds co-transcriptionally to the 5' cap of pre-mRNAs and is involved in various processes such as pre-mRNA splicing, translation regulation, nonsense-mediated mRNA decay, RNA-mediated gene silencing (RNAi) by microRNAs (miRNAs) and mRNA export. The CBC complex is involved in mRNA export from the nucleus via its interaction with ALYREF/THOC4/ALY, leading to the recruitment of the mRNA export machinery to the 5' end of mRNA and to mRNA export in a 5' to 3' direction through the nuclear pore. The CBC complex is also involved in mediating U snRNA and intronless mRNAs export from the nucleus. The CBC complex is essential for a pioneer round of mRNA translation, before steady state translation when the CBC complex is replaced by cytoplasmic cap-binding protein eIF4E. The pioneer round of mRNA translation mediated by the CBC complex plays a central role in nonsense-mediated mRNA decay (NMD), NMD only taking place in mRNAs bound to the CBC complex, but not on eIF4E-bound mRNAs. The CBC complex enhances NMD in mRNAs containing at least one exon-junction complex (EJC) via its interaction with UPF1, promoting the interaction between UPF1 and UPF2. The CBC complex is also involved in 'failsafe' NMD, which is independent of the EJC complex, while it does not participate in Staufen-mediated mRNA decay (SMD). During cell proliferation, the CBC complex is also involved in microRNAs (miRNAs) biogenesis via its interaction with SRRT/ARS2, thereby being required for miRNA-mediated RNA interference. The CBC complex also acts as a negative regulator of PARN, thereby acting as an inhibitor of mRNA deadenylation. In the CBC complex, NCBP2/CBP20 recognizes and binds capped RNAs (m7GpppG-capped RNA) but requires NCBP1/CBP80 to stabilize the movement of its N-terminal loop and lock the CBC into a high affinity cap-binding state with the cap structure.
GTP-binding nuclear protein Ran (RAN, UniProt P62826). Enhances AR-mediated transactivation. Transactivation decreases as the poly-Gln length within AR increases
Phosphorylated adapter RNA export protein (PHAX, UniProt Q9H814). A phosphoprotein adapter involved in the XPO1-mediated U snRNA export from the nucleus. Bridge components required for U snRNA export, the cap binding complex (CBC)-bound snRNA on the one hand and the GTPase Ran in its active GTP-bound form together with the export receptor XPO1 on the other. Its phosphorylation in the nucleus is required for U snRNA export complex assembly and export, while its dephosphorylation in the cytoplasm causes export complex disassembly. It is recycled back to the nucleus via the importin alpha/beta heterodimeric import receptor. The directionality of nuclear export is thought to be conferred by an asymmetric distribution of the GTP- and GDP-bound forms of Ran between the cytoplasm and nucleus. Its compartmentalized phosphorylation cycle may also contribute to the directionality of export. Binds strongly to m7G-capped U1 and U5 small nuclear RNAs (snRNAs) in a sequence-unspecific manner and phosphorylation- independent manner. Plays also a role in the biogenesis of U3 small nucleolar RNA (snoRNA). Involved in the U3 snoRNA transport from nucleoplasm to Cajal bodies. Binds strongly to m7G-capped U3, U8 and U13 precursor snoRNAs and weakly to trimethylated (TMG)-capped U3, U8 and U13 snoRNAs. Binds also to telomerase RNA
Exportin-1 (XPO1, UniProt O14980). Mediates the nuclear export of cellular proteins (cargos) bearing a leucine-rich nuclear export signal (NES) and of RNAs. In the nucleus, in association with RANBP3, binds cooperatively to the NES on its target protein and to the GTPase RAN in its active GTP-bound form (Ran-GTP). Docking of this complex to the nuclear pore complex (NPC) is mediated through binding to nucleoporins. Upon transit of an nuclear export complex into the cytoplasm, disassembling of the complex and hydrolysis of Ran-GTP to Ran-GDP (induced by RANBP1 and RANGAP1, respectively) cause release of the cargo from the export receptor. The directionality of nuclear export is thought to be conferred by an asymmetric distribution of the GTP- and GDP-bound forms of Ran between the cytoplasm and nucleus. Involved in U3 snoRNA transport from Cajal bodies to nucleoli. Binds to late precursor U3 snoRNA bearing a TMG cap. Several viruses, among them HIV-1, HTLV-1 and influenza A use it to export their unspliced or incompletely spliced RNAs out of the nucleus. Interacts with, and mediates the nuclear export of HIV-1 Rev and HTLV-1 Rex proteins. Involved in HTLV-1 Rex multimerization

Enzyme or complex: CRM1-RAN-PHAX-CBC complex (cap binding complex)